Global Genome Nucleotide Excision Repair (GG-NER)

Organism: Homo sapiens
Source: Reactome R-HSA-5696399; GO: global genome nucleotide-excision repair (GO:0070911)

The DNA damage in GG-NER is recognized by the joint action of two protein complexes. The first complex is composed of XPC, RAD23A or RAD23B and CETN2. The second complex, known as the UV-DDB complex, is an ubiquitin ligase composed of DDB1, CUL4A or CUL4B, RBX1 and a GG-NER specific protein DDB2. In vitro, the UV-DDB complex is onlynecessary for GG-NER mediated repair of UV-induced pyrimidine dimers. In vivo, however, where DNA repair occurs in the chromatin context, the UV-DDB complex likely facilitates GG-NER mediated repair irrespective of the DNA damage type.
After DNA damage recognition, the TFIIH complex, together with XPA, verifies the DNA damage and unwinds the DNA helix around the damage, creating an open bubble. Two DNA endonucleases, ERCC5 (XPG) and the complex of ERCC1 and ERCC4 (XPF), excise the oligonucleotide that contains damaged base(s) from the affected DNA strand. DNA polymerases delta, epsilon and/or kappa perform DNA repair synthesis, followed by DNA ligation, thus completing GG-NER.
For a recent review, please refer to Marteijn et al. 2014.
References, PMID: 24954209

Part of: Nucleotide Excision Repair
Child pathways:
- DNA Damage Recognition in GG-NER (followed by: Formation of Incision Complex in GG-NER)
- Formation of Incision Complex in GG-NER (followed by: Dual Incision in GG-NER)
- Dual Incision in GG-NER (followed by: Gap-filling DNA repair synthesis and ligation in GG-NER)
- Gap-filling DNA repair synthesis and ligation in GG-NER

Members (sub-pathways included) (84): ACTB, ACTL6A, ACTR5, ACTR8, CCNH, CDK7, CETN2, CHD1L, COPS2, COPS3, COPS4, COPS5, COPS6, COPS7A, COPS7B, COPS8, CUL4A, CUL4B, DDB1, DDB2, ERCC1, ERCC2, ERCC3, ERCC4, ERCC5, GPS1, GTF2H1, GTF2H2, GTF2H3, GTF2H4, GTF2H5, INO80, INO80B, INO80C, INO80D, INO80E, LIG1, LIG3, MCRS1, MNAT1, NFRKB, PARP1, PARP2, PCNA, PIAS1, PIAS3, POLD1, POLD2, POLD3, POLD4, POLE, POLE2, POLE3, POLE4, POLK, RAD23A, RAD23B, RBX1, RFC1, RFC2, RFC3, RFC4, RFC5, RNF111, RPA1, RPA2, RPA3, RPS27A, RUVBL1, SUMO1, SUMO2, SUMO3, TFPT, UBA52, UBB, UBC, UBE2I, UBE2N, UBE2V2, USP45, XPA, XPC, XRCC1, YY1